CAZyme families acting on beta-glucan;beta-mannan;xylan

Family to substrate map curated by dbCAN from CAZy.

CBM72: Modules of 130-180 residues found at the C-terminus glycoside hydrolases from various families, sometimes as tandem repeats. The CBM72 found on an endoglucanase from an uncultivated microorganism was found to bind a broad spectrum of polysaccharides including soluble and insoluble cellulose, beta-1,3/1,4-mixed linked glucans, xylan, and beta-mannan [PMID=26765840].; acts on broad spectrum of polysaccharides including soluble and insoluble cellulose, beta-1,3/1,4-mixed linked glucans, xylan, and beta-mannan